A KEGG ortholog group

Pathways:
* Neuroactive ligand-receptor interaction (map04080)

Functional classification:
* G protein-coupled receptors > Class A. Rhodopsin family > Neuropeptide > Orexigenic neuropeptide QRFP

Name of this ortholog: pyroglutamylated RFamide peptide receptor
KEGG ortholog K08378
Symbol: QRFPR, GPR103

Genes in model organisms:
* Homo sapiens (human): QRFPR
* Mus musculus (house mouse): Qrfpr, Qrfprl
* Rattus norvegicus (rat): Qrfpr, Qrfprl
